Regulatory model of ATX expression in adipose tissue and the biological functions of adipocyte-derived ATX in diet-induced obesity
Blocking gp130 signaling suppresses autotaxin expression in adipocytes and improves insulin sensitivity in diet-induced obesity. Shuhong Sun, et al. J Lipid Res. 2017 Nov;58(11):2102-2113. PMC5665664, F6

A regulatory model of ATX expression in adipose tissue and the biological functions of adipocyte-derived ATX in diet-induced obesity. In diet-induced obesity, the IL-6 family cytokines are produced from adipocytes and infiltrated immune cells in adipose tissue. IL-6 family cytokines upregulate ATX expression in adipocytes through the gp130-JAK-STAT3 signaling pathway. The increased production of adipocyte-derived ATX not only affects the biological function of adipocytes, but also results in elevation of plasma ATX and LPA levels to contribute to insulin resistance. The obesity-associated insulin resistance and glucose intolerance are ameliorated by inhibition of gp130 signaling.

Possible Homo sapiens genes, matched automatically to the figure's text: LPA, STAT3, LIF
